RHEA:67280: (2R,4S,6E,8E,10E)-1-(4-methoxy-5-methylidene-2-oxo-2,5-dihydrofuran-3-yl)-2,4-dimethyldodeca-6,8,10-triene-1,5-dione = (1R,3R,6S,7E,10S,12R)-17-methoxy-3,10,12-trimethyl-16-oxatricyclo[12.2.1.0(1,6)]heptadeca-4,7,14(17)-triene-9,13,15-trione

Left side:
- (2R,4S,6E,8E,10E)-1-(4-methoxy-5-methylidene-2-oxo-2,5-dihydrofuran-3-yl)-2,4-dimethyldodeca-6,8,10-triene-1,5-dione: CHEBI:169928; formula C20H24O5, charge 0; SMILES C=C1OC(=O)C(C(=O)[C@H](C)C[C@H](C)C(=O)/C=C/C=C/C=C/C)=C1OC
Right side:
- (1R,3R,6S,7E,10S,12R)-17-methoxy-3,10,12-trimethyl-16-oxatricyclo[12.2.1.0(1,6)]heptadeca-4,7,14(17)-triene-9,13,15-trione [(1R,3R,6S,7E,10S,12R)-17-methoxy-3,10,12-trimethyl-16-oxatricyclo[12.2.1.01,6]heptadeca-4,7,14(17)-triene-9,13,15-trione]: CHEBI:169926; formula C20H24O5, charge 0; SMILES COC1=C2C(=O)O[C@@]13C[C@@H](C)C=C[C@H]3/C=C/C(=O)[C@@H](C)C[C@@H](C)C2=O
Reaction SMILES (left to right): C=C1OC(=O)C(C(=O)[C@H](C)C[C@H](C)C(=O)/C=C/C=C/C=C/C)=C1OC>>COC1=C2C(=O)O[C@@]13C[C@@H](C)C=C[C@H]3/C=C/C(=O)[C@@H](C)C[C@@H](C)C2=O
Status: approved, chemically balanced.

Literature: PMID:27140661
